Possible Homo sapiens genes, matched automatically to the figure's text: APPL1, MTOR, IRS1, IRS2

Caption: Schematic representation of adiponectin signal transduction pathway implicating a crosstalk with the insulin signaling pathway. Activation of insulin and adiponectin receptors by their respective ligands triggers a cascade of signaling events. Most of the metabolic effects of insulin are mediated by the PI3K/AKT pathway, leading to biological responses that include increased protein synthesis, lipogenesis, glucose uptake and utilization, and glycogen synthesis, and reduced lipolysis and gluconeogenesis. In the case of adiponectin, APPL1 interacts with AdipoR1 or AdipoR2 through its C-terminal PTB and CC domains, and mediates the effects of adiponectin on the activation of multiple pathways including PPAR-α, AMPK, and p38 MAPK. Both AdipoR1 and AdipoR2 are associated with ceramidase activities that are activated upon adiponectin binding. One key binding partner of IRS1/2 is APPL1, which promotes IRS1/2 binding to the insulin receptor and enhances insulin signaling transduction. This crosstalk between insulin and adiponectin signaling pathways is a major mechanism by which adiponectin sensitizes insulin action in insulin target tissues.
Paper: Adiponectin signaling and function in insulin target tissues. Hong Ruan, et al. J Mol Cell Biol. 2016 Apr;8(2):101-109. PMC4816150, Figure 2
Pathway figure: Adiponectin signal transduction pathway implicating a crosstalk with the insulin signaling pathway
